Pathway figure: Differentially expressed tRNA-derived fragments in bovine fetuses with assisted reproduction induced congenital overgrowth syndrome
Paper: Differentially expressed tRNA-derived fragments in bovine fetuses with assisted reproduction induced congenital overgrowth syndrome. Anna K. Goldkamp, et al. Front Genet. 2022;13:1055343. PMC9705782, F1
Possible Homo sapiens genes, matched automatically to the figure's text: MT-TA, AGO1, AGO3, AGO2, AGO4

Caption: tRNA and tRF biogenesis pathway and silencing mechanisms in eukaryotes. tRNAs and tRNA-derived fragments (tRFs) are produced through this pathway in eukaryotes. Arrows indicate each step and help visualize how mRNA transcripts are targeted for translational repression or degradation, as well as how they influence stress response. There are differences in cellular ribonucleases used for cleavage in bacteria and yeast that are not shown. RNA POL III, RNA Polymerase III; TSEN Complex, tRNA Splicing Endonuclease Complex; AGO1-4, Argonaute 1–4; XPO5, Exportin-5; RanGTP, GTP-bound Ras-related nuclear protein; Nsun2, NOP2/Sun RNA methyltransferase family member 2; Dnmt2, DNA methyltransferase 2; NPC, Nuclear Pore Complex; ARS, aminoacyl-tRNA synthetase; ANG, Angiogenin; Mt-DNA, Mitochondrial DNA; RISC, RNA-induced silencing complex; eIF4A, eukaryotic translation initiation factor 4A; eIF4G, eukaryotic translation initiation factor 4G. Figure created with BioRender.com.
